Oxamate (cpd01027) in ModelSEED biochemistry

formula C2H2NO3, charge -1, mass 88.0; SMILES NC(=O)C(=O)[O-]; InChIKey SOWBFZRMHSNYGE-UHFFFAOYSA-M

Synonyms: Oxalic monoamide; Oxamic acid; amino(oxo)acetate; carbamoylformate

KEGG C01444; MetaCyc OXAMATE; ChEBI 58363; BiGG oxam

Formed in:
- (nothing) => Oxamate (rxn30286)
Consumed in:
- Carbamoylphosphate + Oxamate <=> Phosphate + Oxalurate (rxn02104, EC 2.1.3.5)
- H2O + Oxamate <=> NH3 + Oxalate (rxn25636, EC 3.5.1.-, 3.5.1.126)